Reaction: H2O2 + D-Isoproterenol <-> 2 H2O + Oxidized donor (SABIO-RK)

Armoracia rusticana: peroxidase (EC 1.11.1.7), PRXC1C (P15233), PRXC1B (P15232). Source: Stereospecificity of horseradish peroxidase (PMID 15653431).
  - H2O2 + D-Isoproterenol => H2O + Oxidized donor